Glycolysis in Francisella tularensis subsp. tularensis (strain WY96-3418)

Class: Carbohydrate degradation

Sub-pathway: D-glyceraldehyde 3-phosphate and glycerone phosphate from D-glucose
Step 2 of 4: Glucose-6-phosphate isomerase, gene pgi (FTW_1481), UniProt A4IZ54, EC 5.3.1.9
  alpha-D-glucose 6-phosphate = beta-D-fructose 6-phosphate [RHEA:11816]
  Location: Cytoplasm
  Evidence for the pathway: by sequence model

Sub-pathway: pyruvate from D-glyceraldehyde 3-phosphate
Step 2 of 5: Phosphoglycerate kinase, gene pgk (FTW_0524), UniProt A4IWY7, EC 2.7.2.3
  (2R)-3-phosphoglycerate + ATP = (2R)-3-phospho-glyceroyl phosphate + ADP [RHEA:14801]
  Location: Cytoplasm
  Evidence for the pathway: by sequence model
Step 3 of 5: 2,3-bisphosphoglycerate-independent phosphoglycerate mutase, gene gpmI (FTW_1495), UniProt A4IZ68, EC 5.4.2.12
  (2R)-2-phosphoglycerate = (2R)-3-phosphoglycerate [RHEA:15901]
  Cofactors: Mn(2+)
  Function: Catalyzes the interconversion of 2-phosphoglycerate and 3-phosphoglycerate.
  Evidence for the pathway: by sequence model
